Cacna1c: innate immunity interactions
Curated in InnateDB. Organism: Mus musculus.

Cacna1c interacts with Il16 (physical association). two hybrid array, PMID 10479680; two hybrid, PMID 10479680; pull down, PMID 10479680